Acrylamide (part 1 of 3)
Mus musculus, Comparative Toxicogenomics Database, MeSH D020106

Acrylamide results in increased expression of mRNA:
- Abcc10, Abcc8, Abcf1, Abhd16a, Abhd5, Adamts20, Adgre1, Afap1l2, Aimp2, Ak8, Aldh3b3, Alox12, Als2, Amelx, Angptl2, Ank1, Ankfn1, Ankrd2, Ankrd37, Anks4b, Ap1g1, Apba1, Apex1, Arid5a, Armc6, Arrdc1, Art3, Atp13a1, Atp7b, Axl, B3gnt3, Bbs1, Bcar1, Bcl6b, C1rb, Casp12, Castor1, Ccdc3, Ccdc66, Ccnb1, Cd209c, Cd48, Cd84, Cdca4, Cep112, Chrng, Chst2, Chst7, Cirbp, Cish, Ckap4, Clec14a, Clec1a, Clec7a, Coq10b, Crabp1, Crp, Csrnp1, Cxxc4, Cyb5r1, Cyb5r3, Cyp27a1, Cyp2c50, Daam2, Ddx19a, Ddx41, Ddx56, Depdc1a, Depdc5, Dnajb11, Dusp13b, Dusp8, Ebna1bp2, Eef2, Eif2b3, Eif2d, Eif4b, Elmod2, Emb, Etnk2, F3, Fam216b, Fam3c, Fam76b, Fancg, Far1, Farsa, Fbxo45, Fbxw5, Fkbp14, Fmo3, Fmo4, Foxo4, Fus, Gdf15, Gfpt2, Gna12, Golgb1, Gpcpd1, Gpr82, Gpsm1, Gtf2h2, H1f0, H2bc26, Haspin, Hcrtr1, Hlx, Hnmt, Hrk, Hsf5, Htra1, Ica1, Ifit2, Ifna12, Ihh, Jph3, Junb, Kcnc1, Kcnc2, Kctd13, Kctd3, Kif18a, Klb, Klf10, Kpna1, Krtap13, Krtap31-2, Lacc1, Lin7b, Lipn, Lnx1, Lpcat2b, Lrpprc, Lrrc39, Mbtps2, Mcm10, Mettl8, Mmadhc, Mmp9, Mpp3, Mroh1, Mrps18b, Msr1, Mtmr14, Mtnr1a, Mup6, Mvp, Mxra8, Nagk, Nat8f5 (PMID 30807115)
- Ncf2, Nif3l1, Nlrp4f, Nop53, Nphp4, Nptn, Nr1d1, Nr1d2, Nrg4, Nsf, Ntng2, Ntrk1, Ntsr1, Nudt7, Nup42, Obi1, Oc90, Or10ag60, Or2ak7, Or2t45, Or56b34, Or5an6, Or5b112, Or5g27, Or5k1b, Or5v1b, Or6b3, Or6c69c, Or6d15, Or7g21, Osbpl1a, Otoa, Patj, Pbx2, Pde4b, Pde6a, Per3, Pex11b, Phlda1, Phyhip, Pik3ap1, Pkd1, Plbd2, Plk3, Pnma3, Pp2d1, Ppfia4, Ppp2r1b, Preb, Prkcg, Prkch, Prmt7, Prom1, Prrx1, Psmd3, Ptbp1, Ptcd3, Pusl1, Rab23, Rabgap1, Raf1, Rapgef4, Rbm18, Rcan3, Rgs3, Rnf157, Rps15a, Rtkn2, Rttn, Rxrb, Sec61a2, Sele, Sema3e, Sema3g, Serpina3f, Shisa5, Slc17a4, Slc20a1, Slc25a11, Slc25a22, Slc2a2, Slc2a5, Slc39a10, Slc41a1, Slc8b1, Slfnl1, Slpi, Smim18, Snrpn, Socs3, Sprr2i, Sry, Stc1, Stx5a, Stxbp2, Styxl1, Sufu, Sval1, Tbc1d10a, Tbcel, Tcaf1, Tcf12, Tchh, Tec, Tef, Tekt1, Tesmin, Tex11, Thap7, Tm7sf3, Slc38a12, Tmem132b, Tmem135, Tmem138, Gprasp3, Tmem248, Tmod4, Tomm40, Tprg1l, Tram1l1, Trib1, Trpa1, Unc13c, Unc79, Upp2, Usp19, Vmn1r114, Vmn1r207, Vmn1r227, Wdfy2, Wdr1, Wdr47, Wdr74, Wfdc12, Wipf3, Wipi1, Xlr5c, Zc3h12d, Zfp354b, Zfp382, Zfp92, Zfp931, Zmym2, Zyx (PMID 30807115)
- Acer2, Alpk1, Ap1g2, Apold1, Cfap251, Clk1, Col5a2, Depp1, Fgl2, Galnt15, Gimap6, Gkn3, Hspa1b, Mall, Map3k7cl, Mcmdc2, Mir124a-1hg, Pard3b, Plekhf1, Ptprh, Ptprv, Rad54b, Rbm12b1, Rsl1, Serpinb6b, Sgca, Trmt44 (PMID 35032568)
- Arg1, Chil3, Il4ra, Mrc1, Retnla, Sod1, Tgfb1 (PMID 33872730)
- Csf3, Gstm1, Hmox1, Il1b, Il6, Nqo1, Tnf (PMID 27836571)
- Akt1, Ifng, Jak2, Nfkb2, Pik3r2, Stat1 (PMID 38152866)
- Cd36, Hmgcr, Keap1, Ldlr, Nfe2l2, Nos1 (PMID 34896238)
- Btg4, Nlrp5, Pou5f1, Shc1, Zscan4d (PMID 36599426)
- Lrrk2, Nfatc2, Tlr2, Tlr4 (PMID 37037409)
- Atg3, Atg5, Map1lc3a (PMID 34569336)
- Gclc, Gpx1, Gpx4 (PMID 37540211)
- Akap12, Apaf1 (PMID 21319176)
- Bax, Trp53 (PMID 28067054)
- Gclm, Gstt2 (PMID 37971544)
- Il18, Nos2 (PMID 31073625)
- Atf3 (PMID 25531190)
- Pomc (PMID 15003292)

Acrylamide results in decreased expression of mRNA:
- A1cf, Acin1, Adamts5, Adra2c, Aff3, Agbl3, Aph1a, Asap2, Asic1, Avpr1a, Azi2, B3galt5, B3gat2, Banp, Bbs7, Bdp1, Bfsp1, Bmal1, Bmp8a, Bptf, Btg1, Ccdc171, Ccdc172, Ccdc177, Ccdc190, Cckbr, Ccl28, Ccn1, Ccnk, Ccr6, Chat, Chd7, Chka, Chl1, Chrm2, Clmp, Col27a1, Col6a5, Cry1, Ddit4, Ddit4l, Dnah6, Dnmt3b, Dtna, Epha4, Evc2, Fam163a, Fam181b, Fam222a, Fbn2, Fcer2a, Flacc1, Fos, Fosb, Fsd1, Glod5, Gsto2, H2bc7, H4c11, H4c12, Hdac9, Hmgb3, Hoxc6, Htr2a, Irgq, Jrkl, Kcna1, Kif26b, Kif2a, Klf1, Klf12, Klhl3, Klhl31, Klre1, Klri2, Kmt2c, Kmt2d, Krtap19-2, Krtap24-1, Lef1, Lhfpl5, Lmln, Lonrf3, Macrod2, Magea1, Marf1, Mecom, Mei4, Met, Micall1, Mmp13, Nap1l2, Ndp, Nectin4, Nell2, Neu3, Nfil3, Nkx3-2, Notch1, Nuggc, Or2ag15, Or4c127, Or4k51, Or52e3, Or5p55, Padi6, Pcdh7, Pde10a, Pdk4, Pik3ca, Plk2, Pms1, Pnma2, Ppard, Pramel7, Primpol, Prkar1b, Prokr1, Ptges, Ptprt, Rab5b, Rai2, Rfpl4, Rims2, Rnf125, Rnf170, Rnf182, Rnf20, Ror1, Rrad, Rtp3, Runx1t1, S100a9, Samd12, Scube3, Sfxn5, Shisa2, Shisal2a, Slc13a3, Slc22a12, Slc30a8, Smarca1, Sobp, Sparcl1, Sphkap, Spon2, Sprr2h, St8sia6, Stat5a, Stk32c (PMID 30807115)
- Stra6, Sybu, Syt1, Taf15, Tbpl2, Tenm4, Tet1, Tet2, Tmem171, Treml2, Trim35, Trmt9b, Tubb2b, Tut4, Ugt1a6a, Ust, Vmn2r73, Wdr76, Ypel2, Zbtb16, Zbtb38, Zbtb5, Zc3h4, Zfp184, Zfp318, Zfp606, Zfp62, Zfp839, Zranb3 (PMID 30807115)
- A2m, Aass, Abca4, Ace, Anp32b-ps1, Aqp1, Baiap2l1, C1qtnf5, Calml4, Ca15, Cartpt, Casp8, Ccdc146, Cd59a, Cdca3, Cenpp, Ch25h, Cldn2, Cldn23, Cldn9, Clic6, Col8a1, Col8a2, Cox20, Cxcl10, Defb11, Dnali1, Drc7, Ecrg4, Enpp2, Epn3, Etnppl, Etohd2, F5, Folr1, Frem1, Galm, Gh, Hoatz, Hspb6, Igf2, Igfbp2, Igfn1, Kcne2, Kcnj13, Kl, Krt18, Krt8, Lbp, Ltc4s, Mfrp, Mlf1, Msx1, Nek11, Nxph2, Oca2, Odad4, Otx2, Pagr1a, Pcdhgb8, Pcolce, Ppp1r3b, Prlr, Prr32, Rdh5, Scara5, Sema3b, Serpinb1b, Sfrp5, Sgms2, Six3, Slc13a4, Slc16a8, Slc2a12, Slc37a2, Slc39a4, Slc4a5, Sostdc1, Spint2, Steap1, Sulf1, Tgtp1, Tjp3, Ttr, Uhrf1, Vamp8, Vat1l, Vwa5b1, Wdfy1, Wdr86, Wfdc2, Wfikkn2 (PMID 35032568)
- Bmp4, Camk2a, Chrdl1, Cx3cl1, Cyfip2, Egr1, Fam20a, Gabrr2, Lynx1, Mapt, Ndfip1, Olig2, Plxdc2, Plxna3, Plxnb3, Prdm8, Ptgds, Robo1, Sema5b, Slit2, Smarca2, Snapin, Stx5a (PMID 29261810)
- Acat1, Cpt1a, Cyp7a1, Fasn, G6pc1, Hnf4a, Pck1, Ppara, Scd1, Srebf1, Srebf2 (PMID 34896238)
- Arg2, Asp2, Casp12, Cdkn1c, Csnk2a1, Fadd, H1f9, Hk2, Prm3, Smcp, Ube2i (PMID 21319176)
- Cyp11a1, Hsd3b1, Star (PMID 34906654)
- Becn1, Mtor (PMID 34569336)
- Erv4, Gpx1 (PMID 36599426)
- Bcl2 (PMID 28067054)
- Cyp17a1 (PMID 36565847)

Acrylamide results in increased expression of protein:
- Abi1, Ca13, Ccnb1, Chek1, Fosl1, Hells, Il1rl1, Jun, Mcm3, Nup54, Orm2, Phex, Pik3r5, Prl2c3, Rad51ap1, Rif1, Scarb1, Slc2a1, Stmn1, Tfrc, Vegfa (PMID 20025956)
- Akt1, Ifng, Nos2, Stat1, Tnf, Ube2d4 (PMID 38152866)
- Casp1, Il18, Il1b, Nlrp3 (PMID 31073625)
- Gstm1, Hmox1, Nqo1 (PMID 28526328)
- Cdkn1a, Trp53 (PMID 25531190)
- Itgam, Lrrk2 (PMID 37037409)
- Nfe2l2, Rela (PMID 27836571)
- Bax (PMID 34906654)
- Capn2 (PMID 37353096)
- H2ax (PMID 36599426)
- Parp1 (PMID 36565847)
- Pomc (PMID 15003292)
- Ptgs2 (PMID 34896238)
- Pycard (PMID 32014472)
- Sqstm1 (PMID 37172712)

Acrylamide results in decreased expression of protein:
- Atp5f1a, Bmp15, mt-Co1, Cs, Idh1, Idh2, Mdh2, Ndufb8, Ogdh, Sdha, Sdhb, Suclg1, Uqcrc2 (PMID 39082229)
- Cyp11a1, Cyp17a1, Star (PMID 36565847)
- Kmt5a, Kmt5b, Kmt5c (PMID 30807115)
- Hspa9, Itpr3 (PMID 37353096)
- Lamp1, Tfeb (PMID 37172712)
- Bcl2 (PMID 34906654)
- Zp2 (PMID 34569336)

Acrylamide affects the methylation of gene:
- Atp6v0a2, Cimap1a, Ckb, Gpr37l1, Habp4, Hrh3, Hrh4, Igsf8, Ndn, Nfatc4, Nmur2, Ptgds, Rln3, Slc18a3, Slc1a1, Tmc6, Trappc6a, Tssk6, Zglp1 (PMID 35032568)

Acrylamide analog results in decreased expression of protein:
- Ccnd1, Ccne1, Cdk2, Cdk4 (PMID 17317719)
- Ccl3, Ccl4, Il1b (PMID 18287786)

Acrylamide results in increased phosphorylation of protein:
- Mapk1, Mapk3, Mapk8, Mapk9 (PMID 25531190)
- Rab10, Rab8a (PMID 37037409)

Acrylamide analog results in decreased expression of mRNA:
- Ccl3, Ccl4, Il1b (PMID 18287786)
- Ccnd1, Ccne1 (PMID 17317719)

Acrylamide results in increased secretion of protein:
- Csf3, Il1b, Il6, Tnf (PMID 27836571)
- Nos2 (PMID 37037409)

Acrylamide affects the expression of mRNA:
- Ier3, Vmn2r33 (PMID 30807115)
- Casp3 (PMID 28067054)

Acrylamide results in decreased activity of protein:
- Ckb, Ckmt1 (PMID 15038071)
- Cat (PMID 25034941)

Acrylamide results in increased cleavage of protein:
- Casp3 (PMID 37172712)
- Cast (PMID 37353096)

Acrylamide results in increased mutagenesis of gene:
- Hprt1 (PMID 15957192)
- Tyrp1 (PMID 10517996)

Acrylamide affects the localization of protein:
- Nfe2l2 (PMID 28526328)
- Pcnt (PMID 39082229)

Acrylamide affects the localization of protein modified form:
- Aurka (PMID 39082229)

Acrylamide results in decreased cleavage of protein:
- Ctsd (PMID 37172712)

Acrylamide results in increased activity of protein:
- Gusb (PMID 7073948)

Acrylamide results in increased expression of protein modified form:
- Il1b (PMID 32014472)

Acrylamide analog results in increased activity of protein:
- Kcnq2 (PMID 15139767)

Interactions in context:
- [Acrylamide co-treated with 1-Methyl-3-isobutylxanthine co-treated with Dexamethasone co-treated with INS1 protein] results in decreased phosphorylation of ACACA protein (PMID 30409764)
- [Acrylamide co-treated with Dietary Fats] results in decreased phosphorylation of ACACA protein (PMID 30409764)
- Acrylamide inhibits the reaction [Streptozocin results in decreased expression of ACAT1 mRNA] (PMID 34896238)
- Acetylcysteine inhibits the reaction [Acrylamide results in increased expression of and affects the localization of ATF3 protein] (PMID 25531190)
- Acrylamide results in increased expression of and affects the localization of ATF3 protein (PMID 25531190)
- ATF3 protein promotes the reaction [Acrylamide results in increased expression of CDKN1A protein] (PMID 25531190)
- ATF3 protein promotes the reaction [Acrylamide results in increased expression of TRP53 protein] (PMID 25531190)
- pyrazolanthrone inhibits the reaction [Acrylamide results in increased expression of ATF3 protein] (PMID 25531190)
- SB 203580 inhibits the reaction [Acrylamide results in increased expression of ATF3 protein] (PMID 25531190)
- TFEB protein inhibits the reaction [Acrylamide results in increased expression of BAX protein] (PMID 37172712)
- TFEB protein inhibits the reaction [Acrylamide results in decreased expression of BCL2 protein] (PMID 37172712)
- acetylleucyl-leucyl-norleucinal inhibits the reaction [Acrylamide results in increased expression of CAPN1 protein] (PMID 37353096)
- Acrylamide results in increased expression of and results in increased cleavage of CAPN1 protein (PMID 37353096)
- benzyloxycarbonylleucyl-leucyl-leucine aldehyde inhibits the reaction [Acrylamide results in increased expression of CAPN1 protein] (PMID 37353096)
- N-(1,2,3,5,6,7-hexahydro-S-indacen-4-ylcarbamoyl)-4-(2-hydroxy-2-propanyl)-2-furansulfonamide inhibits the reaction [Acrylamide results in increased expression of CASP1 protein] (PMID 31073625, 32014472)
- NLRP3 gene mutant form inhibits the reaction [Acrylamide results in increased expression of CASP1 protein] (PMID 32014472)
- TFEB protein inhibits the reaction [Acrylamide results in increased cleavage of CASP3 protein] (PMID 37172712)
- benzyloxycarbonylleucyl-leucyl-leucine aldehyde inhibits the reaction [Acrylamide results in increased cleavage of CAST protein] (PMID 37353096)
- [Acrylamide co-treated with Alcohols] results in decreased activity of CAT protein (PMID 25034941)
- Acrylamide promotes the reaction [Streptozocin results in decreased activity of CAT protein] (PMID 34896238)
- Curcumin inhibits the reaction [Acrylamide results in decreased activity of CAT protein] (PMID 31081568)
- Acrylamide inhibits the reaction [Streptozocin results in increased expression of CD36 mRNA] (PMID 34896238)
- [Acrylamide co-treated with 1-Methyl-3-isobutylxanthine co-treated with Dexamethasone co-treated with INS1 protein] results in increased expression of CDK2 protein (PMID 30409764)
- [Acrylamide co-treated with 1-Methyl-3-isobutylxanthine co-treated with Dexamethasone co-treated with INS1 protein] results in decreased expression of CDKN1A protein (PMID 30409764)
- [Acrylamide co-treated with 1-Methyl-3-isobutylxanthine co-treated with Dexamethasone co-treated with INS1 protein] results in decreased expression of CDKN1B protein (PMID 30409764)
- Acrylamide promotes the reaction [[1-Methyl-3-isobutylxanthine co-treated with Dexamethasone co-treated with INS1 protein] results in increased expression of CEBPA mRNA] (PMID 30409764)
- Acrylamide promotes the reaction [[1-Methyl-3-isobutylxanthine co-treated with Dexamethasone co-treated with INS1 protein] results in increased expression of CEBPA protein] (PMID 30409764)
- Acrylamide promotes the reaction [Dietary Fats results in increased expression of CEBPA mRNA] (PMID 30409764)
- Acrylamide promotes the reaction [Dietary Fats results in increased expression of CEBPA protein] (PMID 30409764)
- Acrylamide promotes the reaction [[1-Methyl-3-isobutylxanthine co-treated with Dexamethasone co-treated with INS1 protein] results in increased phosphorylation of CEBPB protein] (PMID 30409764)
- Acrylamide promotes the reaction [Dietary Fats results in increased phosphorylation of CEBPB protein] (PMID 30409764)
- Acrylamide binds to and affects the metabolism of CLTC protein (PMID 17698512)
- Acrylamide binds to and affects the metabolism of CPLX2 protein (PMID 17698512)
- Acrylamide inhibits the reaction [Streptozocin results in increased expression of CPT1A mRNA] (PMID 34896238)
- TFEB protein affects the reaction [Acrylamide results in decreased cleavage of CTSD protein] (PMID 37172712)
- CYP2E1 protein affects the metabolism of Acrylamide (PMID 17979661)
- CYP2E1 protein results in increased oxidation of Acrylamide (PMID 15355880)
- [CYP2E1 protein results in increased oxidation of Acrylamide] which results in increased abundance of glycidamide (PMID 27174446)
- CYP2E1 protein results in increased susceptibility to Acrylamide (PMID 15355880, 17267090)
- Acrylamide inhibits the reaction [Streptozocin results in increased expression of CYP7A1 mRNA] (PMID 34896238)
- Acrylamide inhibits the reaction [Streptozocin results in increased expression of FASN mRNA] (PMID 34896238)
- Acrylamide promotes the reaction [[1-Methyl-3-isobutylxanthine co-treated with Dexamethasone co-treated with INS1 protein] results in increased expression of FASN protein] (PMID 30409764)
- Acrylamide promotes the reaction [Dietary Fats results in increased expression of FASN protein] (PMID 30409764)
- Acrylamide inhibits the reaction [Streptozocin results in increased expression of G6PC1 mRNA] (PMID 34896238)
- IL1B gene mutant form inhibits the reaction [Acrylamide results in increased expression of GCLC mRNA] (PMID 37540211)
- [Acrylamide co-treated with Streptozocin] results in increased activity of GPT protein (PMID 34896238)
- Acrylamide promotes the reaction [Dietary Fats results in increased expression of GPT protein] (PMID 30409764)
- IL1B gene mutant form inhibits the reaction [Acrylamide results in increased expression of GPX1 mRNA] (PMID 37540211)
- IL1B gene mutant form inhibits the reaction [Acrylamide results in increased expression of GPX4 mRNA] (PMID 37540211)
- Acrylamide inhibits the reaction [Streptozocin results in increased expression of HMGCR mRNA] (PMID 34896238)
- [NLRP3 gene mutant form affects the susceptibility to Acrylamide] which results in increased expression of HMOX1 protein (PMID 32014472)
- Acrylamide inhibits the reaction [Streptozocin results in increased expression of HNF4A mRNA] (PMID 34896238)
- acetylleucyl-leucyl-norleucinal inhibits the reaction [Acrylamide results in decreased expression of HSPA9 protein] (PMID 37353096)
- benzyloxycarbonylleucyl-leucyl-leucine aldehyde inhibits the reaction [Acrylamide results in decreased expression of HSPA9 protein] (PMID 37353096)
- N-(1,2,3,5,6,7-hexahydro-S-indacen-4-ylcarbamoyl)-4-(2-hydroxy-2-propanyl)-2-furansulfonamide inhibits the reaction [Acrylamide results in increased expression of IL18 protein] (PMID 31073625, 32014472)
- NLRP3 gene mutant form inhibits the reaction [Acrylamide results in increased expression of IL18 protein] (PMID 32014472)
- NLRP3 protein promotes the reaction [Acrylamide results in increased expression of IL18 protein] (PMID 32014472)
- Acrylamide inhibits the reaction [Streptozocin results in increased expression of IL1B mRNA] (PMID 34896238)
- ethyl 6-(N-(2-chloro-4-fluorophenyl)sulfamoyl)cyclohex-1-ene-1-carboxylate inhibits the reaction [Acrylamide results in increased secretion of IL1B protein] (PMID 37037409)
- IL1B gene mutant form results in increased susceptibility to Acrylamide (PMID 37540211)
- LRRK2 promotes the reaction [Acrylamide results in increased secretion of IL1B protein] (PMID 37037409)
- N-(1,2,3,5,6,7-hexahydro-S-indacen-4-ylcarbamoyl)-4-(2-hydroxy-2-propanyl)-2-furansulfonamide inhibits the reaction [Acrylamide results in increased expression of IL1B protein] (PMID 31073625, 32014472)
- N-(1,2,3,5,6,7-hexahydro-S-indacen-4-ylcarbamoyl)-4-(2-hydroxy-2-propanyl)-2-furansulfonamide inhibits the reaction [Acrylamide results in increased expression of IL1B protein modified form] (PMID 32014472)
- [NFE2L2 protein affects the susceptibility to Acrylamide] which affects the expression of IL1B mRNA (PMID 33872730)
- NLRP3 gene mutant form inhibits the reaction [Acrylamide results in increased expression of IL1B protein] (PMID 32014472)
- NLRP3 gene mutant form inhibits the reaction [Acrylamide results in increased expression of IL1B protein modified form] (PMID 32014472)
- NLRP3 protein promotes the reaction [Acrylamide results in increased expression of IL1B protein] (PMID 32014472)
- NLRP3 protein promotes the reaction [Acrylamide results in increased expression of IL1B protein modified form] (PMID 32014472)
- NFE2L2 protein affects the reaction [Acrylamide results in increased expression of IL4R mRNA] (PMID 33872730)
- Acrylamide inhibits the reaction [Streptozocin results in increased expression of IL6 mRNA] (PMID 34896238)
- Gallic Acid inhibits the reaction [Acrylamide results in increased secretion of IL6 protein] (PMID 37037409)
- LRRK2 promotes the reaction [Acrylamide results in increased secretion of IL6 protein] (PMID 37037409)
- TLR2 protein promotes the reaction [Acrylamide results in increased secretion of IL6 protein] (PMID 37037409)
- [Acrylamide co-treated with 1-Methyl-3-isobutylxanthine co-treated with Dexamethasone co-treated with INS1 protein] results in increased phosphorylation of MAPK1 protein (PMID 30409764)
- [Acrylamide co-treated with 1-Methyl-3-isobutylxanthine co-treated with Dexamethasone co-treated with INS1 protein] results in increased phosphorylation of MAPK3 protein (PMID 30409764)
- Acrylamide inhibits the reaction [[1-Methyl-3-isobutylxanthine co-treated with Dexamethasone co-treated with INS1 protein] results in increased expression of LPL mRNA] (PMID 30409764)
- Acrylamide inhibits the reaction [[1-Methyl-3-isobutylxanthine co-treated with Dexamethasone co-treated with INS1 protein] results in increased expression of TFAP2A mRNA] (PMID 30409764)
- Acrylamide promotes the reaction [[1-Methyl-3-isobutylxanthine co-treated with Dexamethasone co-treated with INS1 protein] results in increased expression of PPARG mRNA] (PMID 30409764)
- Acrylamide promotes the reaction [[1-Methyl-3-isobutylxanthine co-treated with Dexamethasone co-treated with INS1 protein] results in increased expression of PPARG protein] (PMID 30409764)
- Acrylamide promotes the reaction [[1-Methyl-3-isobutylxanthine co-treated with Dexamethasone co-treated with INS1 protein] results in increased expression of SREBF1 protein] (PMID 30409764)
- Gallic Acid inhibits the reaction [Acrylamide results in increased expression of ITGAM protein] (PMID 37037409)
- acetylleucyl-leucyl-norleucinal inhibits the reaction [Acrylamide results in decreased expression of ITPR3 protein] (PMID 37353096)
- benzyloxycarbonylleucyl-leucyl-leucine aldehyde inhibits the reaction [Acrylamide results in decreased expression of ITPR3 protein] (PMID 37353096)
- Acrylamide results in increased expression of and results in increased phosphorylation of JAK2 protein (PMID 38152866)
- Acrylamide inhibits the reaction [Streptozocin results in increased expression of KEAP1 mRNA] (PMID 34896238)
- [NLRP3 gene mutant form affects the susceptibility to Acrylamide] which results in increased expression of KEAP1 protein (PMID 32014472)
- TFEB protein inhibits the reaction [Acrylamide results in decreased expression of LAMP1 protein] (PMID 37172712)
- Acrylamide inhibits the reaction [Streptozocin results in decreased expression of LDLR mRNA] (PMID 34896238)
- Acrylamide promotes the reaction [Dietary Fats results in increased expression of LPL mRNA] (PMID 30409764)
- Acrylamide promotes the reaction [NFATC2 protein binds to LRRK2 protein] (PMID 37037409)
- Acrylamide results in increased expression of and results in increased phosphorylation of LRRK2 protein (PMID 37037409)
- ethyl 6-(N-(2-chloro-4-fluorophenyl)sulfamoyl)cyclohex-1-ene-1-carboxylate inhibits the reaction [Acrylamide results in increased expression of LRRK2 protein] (PMID 37037409)
- LRRK2 promotes the reaction [Acrylamide results in increased expression of NFATC2 protein] (PMID 37037409)
- LRRK2 promotes the reaction [Acrylamide results in increased secretion of NOS2 protein] (PMID 37037409)
- TLR2 protein promotes the reaction [Acrylamide results in increased expression of LRRK2 protein] (PMID 37037409)
